A drug

## Properties
Formula: C11H13N3O3S. C4H11NO2
Exact mass: 372.1467
Mol weight: 372.44

## Efficacy
Antibacterial, Folic acid biosynthesis inhibitor

## Targets
dihydropteroate synthase

## Pathways of the targets
Folate biosynthesis (ko00790)

## Interactions
Drug interaction

## Class
Antibacterial
DG01787  Sulfonamide antibacterial
DG01784  Short-acting sulfonamide

The drug described above: Sulfisoxazole diolamine (USAN)
KEGG drug D05957
Also called: Sulfafurazole diolamine; Gantrisin (TN)

## Classification
Anatomical Therapeutic Chemical (ATC) classification > J ANTIINFECTIVES FOR SYSTEMIC USE > J01 ANTIBACTERIALS FOR SYSTEMIC USE > J01E SULFONAMIDES AND TRIMETHOPRIM > J01EB Short-acting sulfonamides > J01EB05 Sulfafurazole
Anatomical Therapeutic Chemical (ATC) classification > S SENSORY ORGANS > S01 OPHTHALMOLOGICALS > S01A ANTIINFECTIVES > S01AB Sulfonamides > S01AB02 Sulfafurazole
Drug groups > Antibacterial > DG01787  Sulfonamide antibacterial > DG01784  Short-acting sulfonamide > DG00598  Sulfafurazole
Antimicrobials > Antibacterials > Folic acid biosynthesis inhibitor > Short-acting sulfonamide

## Comment
ATC code: J01EB05 S01AB02
Chemical structure group: DG00598

## Cross-references
CAS: 4299-60-9
PubChem: 47207615
ChEBI: 88263
LigandBox: D05957
NIKKAJI: J220.231J
